# 1F-beta-D-Fructosylsucrose
KEGG compound C03661
Also called: beta-D-Fructofuranosyl-(2->1)-beta-D-fructofuranosyl alpha-D-glucopyranoside; 1-Kestose

[Properties]
* Formula: C18H32O16
* Exact mass: 504.1690
* Mol weight: 504.44

[Reactions]
* 2 Sucrose <=> D-Glucose + 1F-beta-D-Fructosylsucrose (R00015, EC 2.4.1.99)

[Comment]
* Same as: G02515

[Cross-references]
* CAS: 470-69-9
* PubChem: 6439
* ChEBI: 16885
* KNApSAcK: C00048937
* PDB-CCD: DQR[PDBj]
* J-GLOBAL: J196.187J
